Ligand: vandetanib
Type: synthetic organic, approved drug

Targets:
- epidermal growth factor receptor [EGFR] (inhibitor, inhibition; pIC50 6.5; human; PMID 12499271)
- kinase insert domain receptor [KDR] (inhibitor, inhibition; pIC50 8.0; human; PMID 15743202)
- ret proto-oncogene [RET] (inhibitor, inhibition; pKd 7.5; human; PMID 22037378)
- ret proto-oncogene [RET] (inhibitor, inhibition; pIC50 7.0; human; PMID 12499271)
- ret proto-oncogene [RET] (inhibitor, inhibition; pIC50 8.4; human; PMID 29657135)